Curated chemical-gene interactions, Comparative Toxicogenomics Database
Organism: Rattus norvegicus

Interactions in context:
- the compound inhibits the reaction [[Bicuculline co-treated with 4-Aminopyridine] affects the localization of NCOR2 protein] (PMID 15773917)
- the compound inhibits the reaction [[Bicuculline co-treated with 4-Aminopyridine] promotes the reaction [Alitretinoin results in increased activity of RARA protein]] (PMID 15773917)

Compound: STO 609 (MeSH C458525)
